MNXR149347: RXN-10971.c

Reaction: 1D-myo-inositol hexakisphosphate + ATP = 3-diphospho-1D-myo-inositol 1,2,4,5,6-pentakisphosphate + ADP
Mass and charge balanced.
EC numbers: 2.7.4; 2.7.4.21 (inositol-hexakisphosphate 5-kinase)

The same reaction in each source database:
- MetaCyc RXN-10971: ATP + phytate + H+ => ADP + 1D-myo-inositol 3-diphosphate 1,2,4,5,6-pentakisphosphate
- ModelSEED rxn21270 (RXN-10971.c): ATP + H+ + Phytate = ADP + 3-PP-InsP5
